Urea cycle in Staphylococcus aureus (strain MSSA476)

Class: Nitrogen metabolism

Sub-pathway: L-ornithine and urea from L-arginine
Step 1 of 1: Arginase, gene arg (SAS2066), UniProt Q6G7E9, EC 3.5.3.1
  L-arginine + H2O = urea + L-ornithine [RHEA:20569]
  Cofactors: Mn(2+)
  Regulation: Allosterically activated by L-arginine.
  Evidence for the pathway: by similarity
